Reaction: alpha-D-ribose 1-phosphate (MNXM1103205) + a purine nucleobase (MNXM79744) = a ribonucleoside (MNXM730837) + phosphate (MNXM9)
Not balanced or not checked.
Compounds:
- alpha-D-ribose 1-phosphate (MNXM1103205; chebi:57720), C5H9O8P, charge -2, SMILES O=P([O-])([O-])O[C@H]1O[C@H](CO)[C@@H](O)[C@H]1O
- a purine nucleobase (MNXM79744; chebi:26386), C5H3N4*2, charge 0, SMILES [*]C1=NC2=C(N=CN2)C(=[*])N1
- a ribonucleoside (MNXM730837; chebi:18254), C5H9O4*, charge 0, SMILES [*][C@@H]1O[C@H](CO)[C@@H](O)[C@H]1O
- phosphate (MNXM9; chebi:43474), HO4P, charge -2, SMILES [H]OP(=O)([O-])[O-]

The same reaction in each source database:
- MetaCyc: a purine ribonucleoside + phosphate <=> a purine base + alpha-D-ribose-1-phosphate

Names: purine-nucleoside phosphorylase
EC numbers: 2.4.2.1 (purine-nucleoside phosphorylase)
Source identifiers: MetaCyc PNP-RXN
MetaNetX MNXR116139
